Organism: Limosilactobacillus reuteri subsp. reuteri (strain JCM 1112) (Lactobacillus reuteri)

Member: Beta-ketoacyl-[acyl-carrier-protein] synthase III, gene fabH (LAR_0927), UniProt B2G7L1, EC 2.3.1.180
  malonyl-[ACP] + acetyl-CoA + H(+) = 3-oxobutanoyl-[ACP] + CO2 + CoA [RHEA:12080]
  Location: Cytoplasm
  Evidence for the pathway: by sequence model

Pathway: fatty acid biosynthesis (lipid metabolism) in Limosilactobacillus reuteri subsp. reuteri (strain JCM 1112) (Lactobacillus reuteri).
